Regulated operon: abrB
Species: Bacillus subtilis 168
Database: DBTBS 4.1

Genes; Synonyms; Direction; Genome position; function, COG ID and conserved groups, where given
abrB; cpsX; -; 44848..45138; COG2002K; abrB-BAC-1 abrB-BAC-2
Operon evidence: Northern blotting (0.4 kb transcript); upstream and downstream genes are on the opposite strand
Reference: Perego M, et al. (1988), BSORF
Comments:
Binding factor
Regulation; Location; Absolute position; Binding seq.(cis-element); Experimental evidence
AbrB; Negative; -43:-14; -29:+1; 45221..45250; CAAAATGATTGACGATTATTGGAAACCTTG
Strauch MA, et al. (1989): GS FT
SigA; Promoter; -48:+8; 45214..45269; TCTTACAATCAATAGTAAACAAAATGATTGACGATTATTGGAAACCTTGTTATGCT
Perego M, et al. (1988): PE NB RG
SigA; Promoter; -50:+8; 45200..45257; TAGTAAACAAAATGATTGACGATTATTGGAAACCTTGTTATGCTATGAAGGTAAGGAT
Perego M, et al. (1988): PE NB RG, binding site mutation
Spo0A; Negative; +7:+34; 45174..45201; ATTTTGTCGAATAATGACGAAGAAAAAT
Perego M & Hoch J (1988): Genetics and Biotechnology of Bacilli, Vol. 2, pp. 129-134: RG DB Strauch M, et al. (1990): FT Fujita M, et al. (2005): RG GS Molle V, et al. (2003): GS CH
Terminator sequence; Absolute position; Position from stop codon; Free energy [kcal/mol]
Downstream of
AAAAACGTTCTTGTTATGACACAAGAACGTTTTTTTATTGCTTA >>>>>>>>> <<<<<<<<<
abrB
